Organism: Homo sapiens

Regulation collected from pathway and interaction resources:
NFIC (Nuclear factor 1 C-type) induces transcription of [this gene product] [ExTRI, RegNetwork, TRED, TRRUST, DoRothEA confidence A; PMID 10896661, 19540848, 21771320, 23839947]
PAX6 (Paired box protein Pax-6) induces transcription of [this gene product] [ExTRI, TRRUST, DoRothEA confidence D; PMID 16237179, 22583899]
E2F4 (Transcription factor E2F4) regulates transcription of [this gene product] [HTRIdb; PMID 17531812]
NFIB (Nuclear factor 1 B-type) induces transcription of [this gene product] [GOA; PMID 19540848]
NOTCH1 (Neurogenic locus notch homolog protein 1) induces transcription of [this gene product] [SIGNOR; PMID 16554461]
NR2E1 (Nuclear receptor subfamily 2 group E member 1) induces transcription of [this gene product] [Pavlidis2021; PMID 22194602]
POU3F2 (POU domain, class 3, transcription factor 2) induces transcription of [this gene product] [ExTRI, TRRUST, DoRothEA confidence D; PMID 21771320]
RBPJ (Recombining binding protein suppressor of hairless) induces transcription of [this gene product] [TFactS; PMID 15879553]
SOX2 (Transcription factor SOX-2) induces transcription of [this gene product] [Pavlidis2021; PMID 22194602]
hsa-miR-223-3p targets the mRNA of [this gene product] [miRTarBase; PMID 35355424]

Intercellular roles and location: intracellular, receptor

Target: FABP7
Identifier: O15540
Protein name: Fatty acid-binding protein, brain